3-oxopentanoyl-coa (cpd16642) in ModelSEED biochemistry

Formed in:
- NAD + 3-hydroxypentanoyl-coa <=> NADH + 3-oxopentanoyl-coa (rxn12284)
Consumed in:
- CoA + 3-oxopentanoyl-coa <=> Acetyl-CoA + Propionyl-CoA (rxn12285)